A drug

## Properties
- Formula: C20H24O2
- Exact mass: 296.1776
- Mol weight: 296.40

## Efficacy
- Antineoplastic, Menstruation disorder agent, Estrogen receptor agonist

## Targets
- NR3A1 (ESR1)

## Pathways of the targets
- Estrogen signaling pathway (hsa04915)
- Pathways in cancer (hsa05200)
- Breast cancer (hsa05224)

## Networks
- Breast cancer (nt06270)

## Metabolism
- Enzyme: CYP3A4

## Interactions
- CYP inhibition: CYP3A4

## Class
- Hormonal agent
- DG01986  Estrogen
- DG01584  Estrogen receptor agonist
- Metabolizing enzyme substrate
- DG01633  CYP3A/CYP3A4 substrate
- DG02913  CYP3A4 substrate
- Metabolizing enzyme inhibitor
- DG02852  CYP3A/CYP3A4 inhibitor
- DG01522  CYP3A4 inhibitor

Name of this drug: Ethinyl estradiol (USP)
KEGG drug D00554
Also called: Ethinylestradiol (JP18/INN); Estinyl (TN)

## Classification
- Anatomical Therapeutic Chemical (ATC) classification > G GENITO URINARY SYSTEM AND SEX HORMONES > G03 SEX HORMONES AND MODULATORS OF THE GENITAL SYSTEM > G03C ESTROGENS > G03CA Natural and semisynthetic estrogens, plain > G03CA01 Ethinylestradiol
- Anatomical Therapeutic Chemical (ATC) classification > L ANTINEOPLASTIC AND IMMUNOMODULATING AGENTS > L02 ENDOCRINE THERAPY > L02A HORMONES AND RELATED AGENTS > L02AA Estrogens > L02AA03 Ethinylestradiol
- USP drug classification > Hormonal Agents, Stimulant/Replacement/Modifying (Sex Hormones/Modifiers) > Estrogens > Ethinyl Estradiol
- Therapeutic category of drugs in Japan > 2  Agents affecting individual organs > 24  Hormones > 247  Estrogen and progesterone preparations > 2474  Ethinylestradiols
- Classification of Japanese OTC drugs > Drugs for women > 51 Other drugs for women
- Risk category of Japanese OTC drugs > Designated second-class OTC drugs > Inorganic and organic chemicals > Ethinylestradiol
- Risk category of Japanese OTC drugs > Second-class OTC drugs > Inorganic and organic chemicals > Ethinylestradiol
- Drug groups > Hormonal agent > DG01986  Estrogen > DG00461  Ethinylestradiol
- Drug groups > Hormonal agent > DG01584  Estrogen receptor agonist > DG00461  Ethinylestradiol
- Drug groups > Metabolizing enzyme substrate > DG01633  CYP3A/CYP3A4 substrate > DG02913  CYP3A4 substrate > DG00461  Ethinylestradiol
- Drug groups > Metabolizing enzyme inhibitor > DG02852  CYP3A/CYP3A4 inhibitor > DG01522  CYP3A4 inhibitor > DG00461  Ethinylestradiol
- Drug classes > Endocrine and hormonal agent > DG01986  Estrogen
- Drug classes > Endocrine and hormonal agent > DG01584  Estrogen receptor agonist
- Target-based classification of drugs > Nuclear receptors > Estrogen like receptors > Estrogen receptor > NR3A1 (ESR1)
- Drugs listed in the Japanese Pharmacopoeia > Chemicals
- Drug metabolizing enzymes and transporters [br08309.html] > Drug metabolizing enzymes

## Comment
- Estrogen
- Same as: C07534
- Therapeutic category: 2474
- ATC code: G03CA01 L02AA03
- Chemical structure group: DG00461
- Product (DG00461): D00554<JP>
- Product (mixture): D04460<US> D04463<JP/US> D04482<JP/US> D04483<JP/US> D04484<JP/US> D09741<JP/US> D10590<US> D10839<US> D11654<US> D11655<US> D12130<US> D12137<US>

## Cross-references
- CAS: 57-63-6
- PubChem: 7847620
- PDB-CCD: 3WF[PDBj]
- LigandBox: D00554
- NIKKAJI: J2.803G
